Tas1r2 (MGI:MGI:1933546)
Organism: Mus musculus
Type: Gene Ontology causal activity model

Annotated activities:
- Tas1r2 acts causally upstream of or within sensory perception of sweet taste [genetic interaction: PMID 20943918]
- Tas1r2 has protein binding; input Reep2; occurs in circumvallate papillae; occurs in taste receptor cell [physical interaction: PMID 20943918]
Other statements:
- Tas1r2 (part of signaling receptor complex) [sequence orthology: PMID 23382219]